4-isopropylcatechol
Rattus norvegicus, Comparative Toxicogenomics Database, MeSH C013074

Interactions in context:
- COMT protein results in increased methylation of 4-isopropylcatechol (PMID 11160877)
